Target: TMEM154
Organism: Homo sapiens
Identifier: Q6P9G4
Protein name: Galvanin

Regulation collected from pathway and interaction resources:
- ATR (Serine/threonine-protein kinase ATR) acts on TMEM154 [SPIKE; PMID 18077418]

Intercellular roles and location: cell surface, intracellular, plasma membrane transmembrane, transmembrane, transmembrane predicted